Acaa2 (MGI:MGI:1098623)
Organism: Mus musculus
Type: Gene Ontology causal activity model

Other statements:
- Acaa2 (located in mitochondrial inner membrane) [high throughput direct assay: PMID 12865426]
- Acaa2 (located in mitochondrion (part of brain)) [high throughput direct assay: PMID 14651853]
- Acaa2 (located in mitochondrion (part of heart)) [high throughput direct assay: PMID 14651853]
- Acaa2 (located in mitochondrion (part of liver)) [high throughput direct assay: PMID 14651853]
- Acaa2 (located in mitochondrion (part of metanephros)) [high throughput direct assay: PMID 14651853]
- Acaa2 (located in mitochondrion) [high throughput direct assay: PMID 18614015]